MRPL23: pathway-derived functional interactions
Reactome functional interaction network. Organism: Homo sapiens.

- MRPL23 is acted on by [catalysis, same complex, shared input] AURKAIP1, CHCHD1, DAP3, ERAL1, KGD4, MRPS10, MRPS11, MRPS12, MRPS14, MRPS15, MRPS16, MRPS17, MRPS18A, MRPS18B, MRPS18C, MRPS2, MRPS21, MRPS22, MRPS23, MRPS24, MRPS25, MRPS26, MRPS27, MRPS28, MRPS30, MRPS31, MRPS33, MRPS34, MRPS35, MRPS5, MRPS6, MRPS7, MRPS9, PTCD3.
- MRPL23 is acted on by [catalysis, shared input] MTIF2, MTIF3.
- MRPL23 is functionally linked, without direction, to [same complex, shared input] GFM1, GFM2, MRPL58, MRRF, MTRF1L, TUFM.
- MRPL23 is functionally linked, without direction, to [same complex] GADD45GIP1, MRPL1, MRPL10, MRPL11, MRPL12, MRPL13, MRPL14, MRPL15, MRPL16, MRPL17, MRPL18, MRPL19, MRPL2, MRPL20, MRPL21, MRPL22, MRPL24, MRPL27, MRPL28, MRPL3, MRPL30, MRPL32, MRPL33, MRPL34, MRPL35, MRPL36, MRPL37, MRPL38, MRPL39, MRPL4, MRPL40, MRPL41, MRPL42, MRPL43, MRPL44, MRPL45, MRPL46, MRPL47, MRPL48, MRPL49, MRPL50, MRPL51, MRPL52, MRPL53, MRPL54, MRPL55, MRPL57, MRPL9, OXA1L.